Phenylpropanoid biosynthesis in Mesembryanthemum crystallinum (Common ice plant) (Cryophytum crystallinum)

Class: Aromatic compound metabolism

Member: Caffeoyl-CoA O-methyltransferase, UniProt O65162, EC 2.1.1.104
  (E)-caffeoyl-CoA + S-adenosyl-L-methionine = (E)-feruloyl-CoA + S-adenosyl-L-homocysteine + H(+) [RHEA:16925]
  Cofactors: a divalent metal cation
